Eniluracil (USAN/INN)
KEGG drug D03998

Properties:
Formula: C6H4N2O2
Exact mass: 136.0273
Mol weight: 136.11

Efficacy:
Antineoplastic, Antimetabolite

Targets:
DPYD

Pathways of the targets:
Drug metabolism - other enzymes (hsa00983)

Classification:
Target-based classification of drugs > Enzymes > Oxidoreductases (EC1) > Dehydrogenases > DPYD

Comment:
Uracil analog
Ajunct

Cross-references:
CAS: 59989-18-3
PubChem: 47205979
ChEBI: 177783
PDB-CCD: Y3G[PDBj]
LigandBox: D03998
J-GLOBAL: J574.717A
